MNXR115257: ADP-dependent short-chain-acyl-CoA hydrolase

Reaction: a short chain fatty acid + CoA = an acyl-CoA + H2O
Not balanced or not checked.
Compounds:
- a short chain fatty acid (MNXM1134797; metacycM:Short-chain-fatty-acids), C3H4O2*, charge -1, SMILES [*]CCC(=O)[O-]
- CoA (MNXM727276; chebi:57287), C21H32N7O16P3S, charge -4, SMILES CC(C)(COP(=O)([O-])OP(=O)([O-])OC[C@H]1O[C@@H](N2C=NC3=C2N=CN=C3N)[C@H](O)[C@@H]1OP(=O)([O-])[O-])[C@@H](O)C(=O)NCCC(=O)NCCS
- an acyl-CoA (MNXM729253; metacycM:ACYL-COA), C22H31N7O17P3S*, charge -4, SMILES [*]C(=O)SCCNC(=O)CCNC(=O)[C@H](O)C(C)(C)COP(=O)([O-])OP(=O)([O-])OC[C@H]1O[C@@H](N2C=NC3=C2N=CN=C3N)[C@H](O)[C@@H]1OP(=O)([O-])[O-]
- H2O (WATER; mnx:WATER), H2O, charge 0, SMILES [H]O[H]
EC numbers: 3.1.2.18 (ADP-dependent short-chain-acyl-CoA hydrolase)

The same reaction in each source database:
- MetaCyc 3.1.2.18-RXN: a short-chain fatty acyl-CoA + H2O => a short chain fatty acid + coenzyme A + H+
